FR 173657
organism not stated, Comparative Toxicogenomics Database, MeSH C105311

Interactions in context:
- FR 173657 binds to and results in decreased activity of BDKRB2 protein (PMID 15838317)
